One subsystem of iCN900, a genome-scale metabolic model of Clostridioides difficile 630: 26 reactions and 42 genes.

reaction | equation | compartment | EC | gene rule | PMID
Sodium transport out via ABC system | ADP [cytosol] + H+ [cytosol] + Sodium [extracellular space] + Phosphate [cytosol] => ATP [cytosol] + H2O [cytosol] + Sodium [cytosol] | several | 3.6.3.15, 3.6.3.7 | atpD [CD630_29540] and atpB [CD630_29550] and atpA [CD630_29560] and atpC1 [CD630_34670] and atpE [CD630_29580] and atpF [CD630_29561] and atpK [CD630_29590] | -
Lactaldehyde dehydrogenase | H2O + L-Lactaldehyde + NAD+ <=> 2 H+ + L-Lactate + NADH | cytosol | 1.2.1.22 | aldH [CD630_22060] | -
Lactate racemase | L-Lactate <=> D-Lactate | cytosol | 5.1.2.1 | - | -
D-lactate dehydrogenase | D-Lactate + Ubiquinone-8 => Pyruvate + Ubiquinol-8 | cytosol | - | - | -
Pyruvate dehydrogenase | CoA + NAD+ + Pyruvate => Acetyl-CoA + CO2 + NADH | cytosol | 1.8.1.4, 1.2.1.51, 1.2.4.1, 2.3.1.12 | CD630_07230 and acoA [CD630_00360] and acoB [CD630_00370] | -
Acetyl-CoA carboxylase | Acetyl-CoA + ATP + Bicarbonate => ADP + H+ + Malonyl CoA + Phosphate | cytosol | 6.4.1.2 | accA [CD630_19360] and accD [CD630_19370] and accB [CD630_19390] and accC [CD630_19380] | -
Succinyl-CoA:acetate CoA transferase | Acetyl-CoA + Succinate => Acetate + Succinyl-CoA | cytosol | 2.8.3.18 | cat1 [CD630_23430] | -
Acetate kinase | Acetate + ATP <=> Acetyl phosphate + ADP | cytosol | 2.7.2.15, 2.7.2.1 | ackA [CD630_11750] | -
Pyruvate,phosphate dikinase. | ATP + Phosphate + Pyruvate => AMP + H+ + Phosphoenolpyruvate + Diphosphate | cytosol | 2.7.9.1 | ppdK [CD630_24100] or CD630_05820 | -
Phosphoenolpyruvate carboxylase | CO2 + H2O + Phosphoenolpyruvate => H+ + Oxaloacetate + Phosphate | cytosol | 4.1.1.31 | - | -
Oxaloacetate decarboxylase | H+ + Oxaloacetate => CO2 + Pyruvate | cytosol | 4.1.1.3, 1.1.1.38, 1.1.1.40 | CD630_10050 | -
Phosphoenolpyruvate synthase | ATP + H2O + Pyruvate => AMP + 2 H+ + Phosphoenolpyruvate + Phosphate | cytosol | 2.7.9.2 | CD630_05820 | -
D3AIBT | D-3-Amino-isobutanoate + Pyruvate <=> 2-Methyl-3-oxopropanoate + L-Alanine | cytosol | - | - | -
D-lactate dehydrogenase | H+ + NADH + Pyruvate => D-Lactate + NAD+ | cytosol | 1.1.1.28 | ldhA [CD630_03940] | -
HAAOR | Oxidized electron acceptor + D-Lactate => Reduced electron acceptor + 2 H+ + Pyruvate | cytosol | - | CD630_33100 | -
Pyruvate formate lyase | CoA + Pyruvate => Acetyl-CoA + Formate | cytosol | 2.3.1.54 | plfB [CD630_07590] or pflD [CD630_11200] or pflD [CD630_32820] | -
L-Lactate dehydrogenase (menaquinone) | L-Lactate + Menaquinone 8 => Menaquinol 8 + Pyruvate | cytosol | 1.1.2.3 | - | -
Fumarate reductase | Fumarate + Menaquinol 8 => Menaquinone 8 + Succinate | cytosol | - | - | -
ATP synthase (four protons for one ATP) | ADP [cytosol] + 4 H+ [extracellular space] + Phosphate [cytosol] => ATP [cytosol] + H2O [cytosol] + 3 H+ [cytosol] | several | 3.6.3.14 | (atpA1 [CD630_34700] and atpA2 [CD630_34740] and atpB1 [CD630_34720] and atpF1 [CD630_34710] and atpG [CD630_34690] and atpD1 [CD630_34680] and atpC [CD630_29570] and atpI [CD630_29600] and atpZ [CD630_34760]) or (atpA1 [CD630_34700] and atpA2 [CD630_34740] and atpB1 [CD630_34720] and atpF1 [CD630_34710] and atpG [CD630_34690] and atpD1 [CD630_34680] and atpC2 [CD630_34730] and atpI [CD630_29600] and atpZ [CD630_34760] and fliI [CD630_02510]) | -
ADCi | Acetoacetate + H+ => Acetone + CO2 | cytosol | - | - | -
Malic enzyme (NAD) | L-Malate + NAD+ => CO2 + NADH + Pyruvate | cytosol | 1.1.1.38, 1.1.1.39 | CD630_10050 | -
Methylglyoxal synthase | Dihydroxyacetone phosphate => Methylglyoxal + Phosphate | cytosol | 4.2.3.3 | mgsA [CD630_11530] | -
MLG | Reduced glutathione + H+ + Methylglyoxal => S-lactoyl-glutathione | cytosol | - | gloA [CD630_11340] or CD630_19450 or CD630_06710 or CD630_04510 | -
SLGH | H2O + S-lactoyl-glutathione => Reduced glutathione + 2 H+ + D-Lactate | cytosol | - | CD630_27420 | -
PANO | H2O + Methylglyoxal + NAD+ => 2 H+ + NADH + Pyruvate | cytosol | - | aldH [CD630_22060] | -
3-mercaptopyruvate sulfurtransferase | Hydrogen cyanide + Mercaptopyruvate => H+ + Pyruvate + Thiocyanate | cytosol | 2.8.1.2 | sseA [CD630_15350] | -

Subsystem: Pyruvate metabolism